Peptidoglycan biosynthesis in Xylella fastidiosa (strain 9a5c)

Class: Cell wall biogenesis

Member: D-alanine--D-alanine ligase, gene ddl (XF_0799), UniProt Q9PF79, EC 6.3.2.4
  2 D-alanine + ATP = D-alanyl-D-alanine + ADP + phosphate + H(+) [RHEA:11224]
  Cofactors: Mg(2+), Mn(2+)
  Location: Cytoplasm
  Function: Cell wall formation.
  Evidence for the pathway: by sequence model
Member: Phospho-N-acetylmuramoyl-pentapeptide-transferase, gene mraY (XF_0795), UniProt Q9PF83, EC 2.7.8.13
  UDP-N-acetyl-alpha-D-muramoyl-L-alanyl-gamma-D-glutamyl-meso-2,6-diaminopimeloyl-D-alanyl-D-alanine + di-trans,octa-cis-undecaprenyl phosphate = di-trans,octa-cis-undecaprenyl diphospho-N-acetyl-alpha-D-muramoyl-L-alanyl-D-glutamyl-meso-2,6-diaminopimeloyl-D-alanyl-D-alanine + UMP [RHEA:28386]
  Cofactors: Mg(2+)
  Location: Cell inner membrane; Multi-pass membrane protein
  Evidence for the pathway: by sequence model
Member: Penicillin-binding protein 1A, gene mrcA (XF_0368), UniProt Q9PGD4, EC 2.4.99.28, 3.4.16.4
  [GlcNAc-(1->4)-Mur2Ac(oyl-L-Ala-gamma-D-Glu-L-Lys-D-Ala-D-Ala)](n)-di-trans,octa-cis-undecaprenyl diphosphate + beta-D-GlcNAc-(1->4)-Mur2Ac(oyl-L-Ala-gamma-D-Glu-L-Lys-D-Ala-D-Ala)-di-trans,octa-cis-undecaprenyl diphosphate = [GlcNAc-(1->4)-Mur2Ac(oyl-L-Ala-gamma-D-Glu-L-Lys-D-Ala-D-Ala)](n+1)-di-trans,octa-cis-undecaprenyl diphosphate + di-trans,octa-cis-undecaprenyl diphosphate + H(+) [RHEA:23708]
  Preferential cleavage: (Ac)2-L-Lys-D-Ala-|-D-Ala. Also transpeptidation of peptidyl-alanyl moieties that are N-acyl substituents of D-alanine.
  Location: Cell inner membrane; Single-pass type II membrane protein
  Function: Cell wall formation. Synthesis of cross-linked peptidoglycan from the lipid intermediates. The enzyme has a penicillin-insensitive transglycosylase N-terminal domain (formation of linear glycan strands) and a penicillin-sensitive transpeptidase C-terminal domain (cross-linking of the peptide subunits).
Member: Biosynthetic peptidoglycan transglycosylase, gene mtgA (XF_1715), UniProt Q9PCR3, EC 2.4.99.28
  [GlcNAc-(1->4)-Mur2Ac(oyl-L-Ala-gamma-D-Glu-L-Lys-D-Ala-D-Ala)](n)-di-trans,octa-cis-undecaprenyl diphosphate + beta-D-GlcNAc-(1->4)-Mur2Ac(oyl-L-Ala-gamma-D-Glu-L-Lys-D-Ala-D-Ala)-di-trans,octa-cis-undecaprenyl diphosphate = [GlcNAc-(1->4)-Mur2Ac(oyl-L-Ala-gamma-D-Glu-L-Lys-D-Ala-D-Ala)](n+1)-di-trans,octa-cis-undecaprenyl diphosphate + di-trans,octa-cis-undecaprenyl diphosphate + H(+) [RHEA:23708]
  Location: Cell inner membrane; Single-pass membrane protein
  Function: Peptidoglycan polymerase that catalyzes glycan chain elongation from lipid-linked precursors.
  Evidence for the pathway: by sequence model
Member: UDP-N-acetylglucosamine 1-carboxyvinyltransferase, gene murA (XF_1415), UniProt Q9PDG4, EC 2.5.1.7
  phosphoenolpyruvate + UDP-N-acetyl-alpha-D-glucosamine = UDP-N-acetyl-3-O-(1-carboxyvinyl)-alpha-D-glucosamine + phosphate [RHEA:18681]
  Location: Cytoplasm
  Evidence for the pathway: by sequence model
Member: UDP-N-acetylenolpyruvoylglucosamine reductase, gene murB (XF_2572), UniProt Q9PAE6, EC 1.3.1.98
  UDP-N-acetyl-alpha-D-muramate + NADP(+) = UDP-N-acetyl-3-O-(1-carboxyvinyl)-alpha-D-glucosamine + NADPH + H(+) [RHEA:12248]
  Cofactors: FAD
  Location: Cytoplasm
  Function: Cell wall formation.
  Evidence for the pathway: by sequence model
Member: UDP-N-acetylmuramate--L-alanine ligase, gene murC (XF_0798), UniProt Q9PF80, EC 6.3.2.8
  UDP-N-acetyl-alpha-D-muramate + L-alanine + ATP = UDP-N-acetyl-alpha-D-muramoyl-L-alanine + ADP + phosphate + H(+) [RHEA:23372]
  Location: Cytoplasm
  Evidence for the pathway: by sequence model
Member: UDP-N-acetylmuramoyl-L-alanine--L-glutamate ligase, gene murD2 (XF_1118), UniProt Q9PEB0, EC 6.3.2.53
  UDP-N-acetyl-alpha-D-muramoyl-L-alanine + L-glutamate + ATP = UDP-N-acetyl-alpha-D-muramoyl-L-alanyl-L-glutamate + ADP + phosphate + H(+) [RHEA:58816]
  Location: Cytoplasm
  Function: Cell wall formation. Catalyzes the addition of L-glutamate to the nucleotide precursor UDP-N-acetylmuramoyl-L-alanine.
  Evidence for the pathway: by sequence model
Member: UDP-N-acetylmuramoyl-L-alanyl-D-glutamate--2,6-diaminopimelate ligase, gene murE (XF_0793), UniProt Q9PF85, EC 6.3.2.13
  UDP-N-acetyl-alpha-D-muramoyl-L-alanyl-D-glutamate + meso-2,6-diaminopimelate + ATP = UDP-N-acetyl-alpha-D-muramoyl-L-alanyl-gamma-D-glutamyl-meso-2,6-diaminopimelate + ADP + phosphate + H(+) [RHEA:23676]
  Cofactors: Mg(2+)
  Location: Cytoplasm
  Evidence for the pathway: by sequence model
Member: UDP-N-acetylglucosamine--N-acetylmuramyl-(pentapeptide) pyrophosphoryl-undecaprenol N-acetylglucosamine transferase, gene murG (XF_0797), UniProt Q9PF81, EC 2.4.1.227
  di-trans,octa-cis-undecaprenyl diphospho-N-acetyl-alpha-D-muramoyl-L-alanyl-D-glutamyl-meso-2,6-diaminopimeloyl-D-alanyl-D-alanine + UDP-N-acetyl-alpha-D-glucosamine = di-trans,octa-cis-undecaprenyl diphospho-[N-acetyl-alpha-D-glucosaminyl-(1->4)]-N-acetyl-alpha-D-muramoyl-L-alanyl-D-glutamyl-meso-2,6-diaminopimeloyl-D-alanyl-D-alanine + UDP + H(+) [RHEA:31227]
  Location: Cell inner membrane; Peripheral membrane protein; Cytoplasmic side
  Evidence for the pathway: by sequence model
Member: Peptidoglycan editing factor PgeF, gene pgeF (XF_0940), UniProt Q9PET8, EC 3.5.-.-
  Cofactors: Cu(2+), Zn(2+)
  Location: Cytoplasm
  Function: Proofreading amidase that contributes to the maintenance of cell wall composition and integrity (By similarity). It prevents the mis-incorporation of both L-serine and glycine containing precursors into the peptidoglycan (PG) sacculi (By similarity). Acts by hydrolyzing UDP-N-acetylmuramoyl-L-serine (UDP-MurNAc-L-Ser) to release L-serine and UDP-N-acetylmuramoyl-glycine (UDP-MurNAc-Gly) to release glycine, thereby preventing the mis-incorporation of these amino acids into the PG and ensuring that only the correct PG precursor, UDP-MurNAc-L-Ala, is incorporated (By similarity).
  Evidence for the pathway: by similarity
